MNXR171790: reaction in the MetaNetX namespace

Reaction: 4 S-adenosyl-L-homocysteine (MNXM1102167) + 8 diphosphate (MNXM11) + 8 H(+) (MNXM1) + 8 AMP (MNXM728294) + bassianolide (MNXM747861) = 4 L-leucine (MNXM1106761) + 4 (R)-2-hydroxy-3-methylbutanoate (MNXM1106846) + 4 S-adenosyl-L-methionine (MNXM1363767) + 8 ATP (MNXM3)
Mass and charge balanced.
Compounds:
- S-adenosyl-L-homocysteine (MNXM1102167; chebi:57856), C14H20N6O5S, charge 0, SMILES NC1=NC=NC2=C1N=CN2[C@@H]1O[C@H](CSCC[C@H]([NH3+])C(=O)[O-])[C@@H](O)[C@H]1O
- diphosphate (MNXM11; chebi:33019), HO7P2, charge -3, SMILES [H]OP(=O)([O-])OP(=O)([O-])[O-]
- H(+) (MNXM1; mnx:PROTON), H, charge 1, SMILES [H+]
- AMP (MNXM728294; chebi:456215), C10H12N5O7P, charge -2, SMILES NC1=NC=NC2=C1N=CN2[C@@H]1O[C@H](COP(=O)([O-])[O-])[C@@H](O)[C@H]1O
- bassianolide (MNXM747861; chebi:145108), C48H84N4O12, charge 0, SMILES CC(C)C[C@H]1C(=O)O[C@H](C(C)C)C(=O)N(C)[C@@H](CC(C)C)C(=O)O[C@H](C(C)C)C(=O)N(C)[C@@H](CC(C)C)C(=O)O[C@H](C(C)C)C(=O)N(C)[C@@H](CC(C)C)C(=O)O[C@H](C(C)C)C(=O)N1C
- L-leucine (MNXM1106761; chebi:57427), C6H13NO2, charge 0, SMILES CC(C)C[C@H]([NH3+])C(=O)[O-]
- (R)-2-hydroxy-3-methylbutanoate (MNXM1106846; chebi:145660), C5H9O3, charge -1, SMILES CC(C)[C@@H](O)C(=O)[O-]
- S-adenosyl-L-methionine (MNXM1363767; chebi:59789), C15H23N6O5S, charge 1, SMILES C[S+](CC[C@H]([NH3+])C(=O)[O-])C[C@H]1O[C@@H](N2C=NC3=C2N=CN=C3N)[C@H](O)[C@@H]1O
- ATP (MNXM3; chebi:30616), C10H12N5O13P3, charge -4, SMILES NC1=NC=NC2=C1N=CN2[C@@H]1O[C@H](COP(=O)([O-])OP(=O)([O-])OP(=O)([O-])[O-])[C@@H](O)[C@H]1O

The same reaction in each source database:
- Rhea 62272: 4 (R)-2-hydroxy-3-methylbutanoate + 4 L-leucine + 4 S-adenosyl-L-methionine + 8 ATP = bassianolide + 8 AMP + 4 S-adenosyl-L-homocysteine + 8 diphosphate + 8 H(+)
